Organism: Staphylococcus epidermidis ATCC 12228
Source: RegPrecise 3
Regulator type: RNA regulatory element
Size: 1 genes in 1 operons
Method: comparative genomics reconstruction; positions are relative to the first gene's start codon

Regulated operons:
- leuS. Element: TAAACACGTATAGTA... at -205 (score 75.5). Genes: leuS (SE1431): Leucyl-tRNA synthetase (EC 6.1.1.4).

Regulon: T-box(Leu) regulon
Biological process: Amino acid metabolism
Effector: Leu-tRNA
Regulator family: RF00230
Regulog: T-box(Leu) - Staphylococcaceae
